Gene list: ALIPHATIC_GLUCOSINOLATE_BIOSYNTHESIS_SIDE_CHAIN_ELONGATION_CYCLE
Species: Arabidopsis thaliana
Database: PlantGSEA
Description: aliphatic glucosinolate biosynthesis, side chain elongation cycle
Collection: other

Genes (5):
- IIL1 (isopropyl malate isomerase large subunit 1)
- IMD1 (isopropylmalate dehydrogenase 1)
- IMS2 (2-isopropylmalate synthase 2)
- IPMI2 (isopropylmalate isomerase 2)
- MAM1 (methylthioalkylmalate synthase 1)
